Kinetic measurements of one enzymatic reaction
Pyrococcus furiosus: acetate---CoA ligase (ADP-forming) (EC 6.2.1.13), acdBII (Q8TZY8), acdAII (Q8U3D6), acdBII (Q8TZY8). Source: Purification and characterization of two reversible and ADP-dependent acetyl coenzyme A synthetases from the hyperthermophilic archaeon Pyrococcus furiosus (PMID 8830684).
  - forward direction; pH 8.4, 80 °C; kcat/Km(GTP) 4e+04 M^-1 s^-1, concentration(Coenzyme A) 0.0005 M, Km(GTP) 0.00077 M, kcat 27 s^-1, concentration(Indole-3-acetate) 0.01 M, concentration(GTP) 4e-05 to 0.002 M

Reaction: Coenzyme A + GTP + Indole-3-acetate <-> Phosphate + GDP + Indoleacetyl-CoA (SABIO-RK)
MetaNetX Reaction: MNXR172236